Possible mechanism of ciglitazone-mediated protection on endothelial cells against ox-LDL-induced injury through activating PPARGamma-dependent AMPK signalling pathway
A protective role of ciglitazone in ox-LDL-induced rat microvascular endothelial cells via modulating PPARγ-dependent AMPK/eNOS pathway. Lei Xu, et al. J Cell Mol Med. 2015 Jan;19(1):92-102. PMC4288353, Fig. 5

A model of possible mechanism of ciglitazone-mediated protection on endothelial cells against ox-LDL-induced injury through activating PPARγ-dependent AMPK signalling pathway.

Candidate Homo sapiens genes, from OCR of the figure and alias matching: NOS3, FN1, PRKAG1, PRKAA2, PRKAB1, PRKAB2, AKT3, VEGFD, PGF, PRKAA1, OLR1, VEGFB, AKT1, VEGFC, AKT2, PRKAG3, PRKAG2, VEGFA
